AMP biosynthesis via salvage pathway in Streptococcus suis (strain 98HAH33)

Class: Purine metabolism

Sub-pathway: AMP from ADP
Step 1 of 1: Adenylate kinase, gene adk (SSU98_0093), UniProt A4VYR4, EC 2.7.4.3
  AMP + ATP = 2 ADP [RHEA:12973]
  Location: Cytoplasm
  Function: Catalyzes the reversible transfer of the terminal phosphate group between ATP and AMP. Plays an important role in cellular energy homeostasis and in adenine nucleotide metabolism.
  Evidence for the pathway: by sequence model

Sub-pathway: AMP from adenine
Step 1 of 1: Adenine phosphoribosyltransferase, gene apt (SSU98_1323), UniProt A4W292, EC 2.4.2.7
  AMP + diphosphate = 5-phospho-alpha-D-ribose 1-diphosphate + adenine [RHEA:16609]
  Location: Cytoplasm
  Evidence for the pathway: by sequence model
